Organism: Homo sapiens
Source: HGNC, mainclass

Members (7):
- ACVR1, ACVR1B, ACVR1C, ACVRL1, BMPR1A, BMPR1B, TGFBR1

Category: Type 1 receptor serine/threonine kinases